MNXR131984: peptide deformylase

Reaction: N-Formyl-Nle-Ser-NH2 (MNXM168557) + H2O (WATER) = Nle-Ser-NH2 (MNXM168707) + formate (MNXM39)
Not balanced or not checked.
Compounds:
- N-Formyl-Nle-Ser-NH2 (MNXM168557; sabiorkM:28760)
- H2O (WATER; mnx:WATER), H2O, charge 0, SMILES [H]O[H]
- Nle-Ser-NH2 (MNXM168707; sabiorkM:28759)
- formate (MNXM39; chebi:15740), CHO2, charge -1, SMILES [H]C(=O)[O-]
EC numbers: 3.5.1.88 (peptide deformylase)

The same reaction in each source database:
- SABIO-RK 13368: H2O + N-Formyl-Nle-Ser-NH2 = Formate + Nle-Ser-NH2
